MTCL1 (Homo sapiens): relations recorded in Comparative Toxicogenomics Database

MTCL1 is affected by 17beta-estradiol [PMID 31614463]; Aflatoxin B2 alpha [PMID 30157460]; Copper [PMID 20971185]; FR900359 [PMID 37730182]; aflatoxin B1 [PMID 27153756]; all-trans-retinoic acid [PMID 21934132]; aristolochic acid A [PMID 33212167]; benzo[a]pyrene [PMID 21871943, 27901495, 30157460, 34015484]; benzo[e]pyrene [PMID 30157460]; bisphenol A [PMID 33376534]; caffeine [PMID 35688186]; cisplatin [PMID 27392435]; cobalt dichloride [PMID 19320972, 24386269]; coumarin [PMID 35688186]; cyclosporin A [PMID 27989131]; doxorubicin [PMID 29803840]; ivermectin [PMID 32959892]; melphalan [PMID 22363485]; methapyrilene [PMID 30157460]; methylmercury chloride [PMID 23179753]; paracetamol [PMID 22230336, 29067470, 33387578]; sodium arsenite [PMID 34032870]; triclosan [PMID 30510588]; tris(2-butoxyethyl) phosphate [PMID 29024780]; valproic acid [PMID 23179753, 27188386, 29154799, 29427782].